PNF.ode (SBML model, repository matthiaskoenig/sbmlutils)

XPP model
This model was converted from XPP ode format to SBML using sbmlutils-0.1.5a6.
########################################################################## # Simple model of circadian clock with PNF structure # Generated: 12-Sep-2012 00:40:24 # Generated by Jae Kyoung Kim and Daniel Forger by using SBtoolbox2 # This file can be used by XPPAUT for simulation and # bifurcation analysis. ##########################################################################
######################################################## # DIFFERENTIAL EQUATIONS ######################################################## M'=ao*(A-P-Kd+((A-P-Kd)^2+4*A*Kd)^0.5)/(2*A)-bo*M Pc'=at*M-bt*Pc P'=ah*Pc-bh*P R'=ro*(A-P-Kd+((A-P-Kd)^2+4*A*Kd)^0.5)/(2*A)-do*R A'=rt*R-dt*A
######################################################## # PARAMETERS ######################################################## param ao=1 param at=1 param ah=1 param bo=1 param bt=1 param bh=1 param ro=1 param rt=0.0395 param do=0.2 param dt=0.2 param Kd=1e-05
######################################################## # FUNCTIONS ######################################################## power(x,y)=x^y
######################################################## # INITIAL CONDITIONS ######################################################## M(0)=0.1 Pc(0)=0.1 P(0)=0.1 R(0)=0.1 A(0)=0.1
######################################################## # INTEGRATOR SETTINGS AND DONE ######################################################## @ method=stiff @ bounds=100000 @ maxstor=20000 done
This file has been produced by sbmlutils.
Copyright © 2017 Matthias Koenig
Redistribution and use of any part of this model, with or without modification, are permitted provided that the following conditions are met:
Redistributions of this SBML file must retain the above copyright notice, this list of conditions and the following disclaimer.
Redistributions in a different form must reproduce the above copyright notice, this list of conditions and the following disclaimer in the documentation and/or other materials provided with the distribution.


Rules and equations
- d(M)/dt = ao * (A - P - Kd + ((A - P - Kd)^2 + 4 * A * Kd)^0.5) / (2 * A) - bo * M
- d(Pc)/dt = at * M - bt * Pc
- d(P)/dt = ah * Pc - bh * P
- d(R)/dt = ro * (A - P - Kd + ((A - P - Kd)^2 + 4 * A * Kd)^0.5) / (2 * A) - do * R
- d(A)/dt = rt * R - dt * A
- (variable not named in the file) = x^y

Functions
- max(x, y) = {x if x > y; otherwise y}
- min(x, y) = {x if x < y; otherwise y}
- heav(x) = {0 if x < 0; 1 if x > 0}

Parameters
ao = 1; at = 1; ah = 1; bo = 1; bt = 1; bh = 1; ro = 1; rt = 0.0395; do = 0.2; dt = 0.2; Kd = 1e-05; M = 0.1
Pc = 0.1; P = 0.1; R = 0.1; A = 0.1